MNXR118042: all-trans-3-hydroxyretinol dehydrogenase

Reaction: NADP(+) (MNXM5) + a (3R)-all-trans-3-hydroxyretinol-[retinoid-binding protein] (MNXM97418) = NADPH (MNXM738702) + a (3R)-all-trans-3-hydroxyretinal-[retinoid-binding protein] (MNXM97417)
Not balanced or not checked.
EC numbers: 1.1.1; 1.1.1.-

The same reaction in each source database:
- MetaCyc RXN-13358 (all-trans-3-hydroxyretinol dehydrogenase): a (3R)-all-trans-3-hydroxyretinol-[retinoid-binding protein] + NADP+ <= a (3R)-all-trans-3-hydroxyretinal-[retinoid-binding protein] + NADPH + H+
- ModelSEED rxn23616 (all-trans-3-hydroxyretinol dehydrogenase; RXN-13358.c): NADP + 3R-all-trans-3-hydroxyretinol-RBPs = NADPH + H+ + 3R-All-trans-3-hydroxyretinal-RBPs
